Quality control and annotation pipelines for HD exome sequencing data
Exome sequencing of individuals with Huntington’s disease implicates FAN1 nuclease activity in slowing CAG expansion and disease onset. Branduff McAllister, et al. Nat Neurosci. 2022;25(4):446-457. PMC8986535, F1

a, Quality control pipeline showing where and why sequencing samples were removed from the dataset. From an initial 785 sequenced exomes, including some samples re-sequenced due to initial low quality, 683 passed all quality control steps (465 from REGISTRY-HD, 218 from PREDICT-HD). Subgroups of this population were used in downstream analyses: a continuous group (N = 558) containing all individuals with a known age at motor onset and a dichotomous group (N = 637) containing all individuals with an extreme phenotype, either early or late actual or predicted onset of symptoms, or more or less severe motor or cognitive symptom scores. See also Fig. and Supplementary Fig. . b, Annotation pipeline indicating the pathway, databases (gnomAD & dbSNFP) and tools used to annotate individual variants across exomes. Key: VEP, variant effect predictor tool. See also Supplementary Fig. .
